One subsystem of Dias2019 - GSM model of S. pneumoniae R6 (BioModels BIOMD0000001090), a genome-scale metabolic model of Streptococcus pneumoniae R6: 12 reactions and 7 genes.

1. ATP+L-Aspartate=>ADP+4-Phospho-L-aspartate, EC 2.7.2.4
   L-Aspartate + ATP => 4-Phospho-L-aspartate + ADP  (cytoplasmic)
   Genes: lysC [spr0374]

2. 4-Phospho-L-aspartate+NADPH+H+=>L-Aspartate4-semialdehyde+Orthophosphate+NADP+, EC 1.2.1.11
   H+ + 4-Phospho-L-aspartate + NADPH => NADP+ + L-Aspartate 4-semialdehyde + Orthophosphate  (cytoplasmic)
   Genes: asd [spr0918]

3. L-Aspartate4-semialdehyde+NADPH+H+=>L-Homoserine+NADP+, EC 1.1.1.3
   H+ + L-Aspartate 4-semialdehyde + NADPH => L-Homoserine + NADP+  (cytoplasmic)
   Genes: hom [spr1219]

4. L-Aspartate4-semialdehyde+NADH+H+=>L-Homoserine+NAD+, EC 1.1.1.3
   NADH + H+ + L-Aspartate 4-semialdehyde => L-Homoserine + NAD+  (cytoplasmic)
   Genes: hom [spr1219]

5. L-Aspartate4-semialdehyde+Pyruvate=>(2S,4S)-4-Hydroxy-2,3,4,5-tetrahydrodipicolinate+H2O, EC 4.3.3.7
   Pyruvate + L-Aspartate 4-semialdehyde => H2O + (2S,4S)-4-Hydroxy-2,3,4,5-tetrahydrodipicolinate  (cytoplasmic)

6. (2S,4S)-4-Hydroxy-2,3,4,5-tetrahydrodipicolinate+NADPH+H+=>2,3,4,5-Tetrahydrodipicolinate+NADP++H2O, EC 1.3.1.26
   (2S,4S)-4-Hydroxy-2,3,4,5-tetrahydrodipicolinate + H+ + NADPH => H2O + 2,3,4,5-Tetrahydrodipicolinate + NADP+  (cytoplasmic)
   Genes: dapB [spr1414]

7. 2,3,4,5-Tetrahydrodipicolinate+Acetyl-CoA+H2O=>N-Acetyl-L-2-amino-6-oxopimelate+CoA, EC 2.3.1.89
   H2O + 2,3,4,5-Tetrahydrodipicolinate + Acetyl-CoA => CoA + N-Acetyl-L-2-amino-6-oxopimelate  (cytoplasmic)
   Genes: dapD [spr1907]

8. N-Acetyl-L-2-amino-6-oxopimelate+L-Glutamate=>N6-Acetyl-LL-2,6-diaminoheptanedioate+2-Oxoglutarate
   N-Acetyl-L-2-amino-6-oxopimelate + L-Glutamate => 2-Oxoglutarate + N6-Acetyl-LL-2,6-diaminoheptanedioate  (cytoplasmic)

9. N6-Acetyl-LL-2,6-diaminoheptanedioate+H2O<=>Acetate+LL-2,6-Diaminoheptanedioate, EC 3.5.1.47
   H2O + N6-Acetyl-LL-2,6-diaminoheptanedioate <=> LL-2,6-Diaminoheptanedioate + Acetate  (cytoplasmic)
   Genes: hipO [spr1906]

10. LL-2,6-Diaminoheptanedioate<=>meso-2,6-Diaminoheptanedioate, EC 5.1.1.7
   LL-2,6-Diaminoheptanedioate <=> meso-2,6-Diaminoheptanedioate  (cytoplasmic)

11. meso-2,6-Diaminoheptanedioate=>L-Lysine+CO2, EC 4.1.1.20
   meso-2,6-Diaminoheptanedioate => L-Lysine + CO2  (cytoplasmic)
   Genes: lysA [spr1792]

12. (2S,4S)-4-Hydroxy-2,3,4,5-tetrahydrodipicolinate+NADH+H+=>2,3,4,5-Tetrahydrodipicolinate+NAD++H2O, EC 1.3.1.26
   NADH + (2S,4S)-4-Hydroxy-2,3,4,5-tetrahydrodipicolinate + H+ => H2O + 2,3,4,5-Tetrahydrodipicolinate + NAD+  (cytoplasmic)
   Genes: dapB [spr1414]

Genes: hipO, lysC, dapD, lysA, asd, dapB, hom

Subsystem: Lysine biosynthesis